([Pyruvate, water dikinase] phosphate) phosphotransferase
Rhea reaction RHEA:48580

Enzyme classification: EC 2.7.4.28, ([Pyruvate, water dikinase] phosphate) phosphotransferase
Equation: [pyruvate, water dikinase]-phosphate + phosphate + H(+) = [pyruvate, water dikinase] + diphosphate
Left side:
- [pyruvate, water dikinase]-phosphate: GENERIC:11426; reactive part phosphate group (CHEBI:68546)
- phosphate [hydrogenphosphate]: CHEBI:43474; formula HO4P, charge -2; SMILES O=P([O-])([O-])O
- H(+) [hydron]: CHEBI:15378; formula H, charge 1; SMILES [H+]
Right side:
- [pyruvate, water dikinase]: GENERIC:11425; reactive part hydroxy group (CHEBI:43176)
- diphosphate [diphosphate(3−)]: CHEBI:33019; formula HO7P2, charge -3; SMILES O=P([O-])([O-])OP(=O)([O-])O
Reaction SMILES (left to right): *OP(=O)([O-])[O-].O=P([O-])([O-])O.[H+]>>*O[H].O=P([O-])([O-])OP(=O)([O-])O
Status: approved, chemically balanced.
Cross-references: MetaCyc RXN-13759

Enzymes curated in Swiss-Prot (206 proteins, 206 organisms):
- Escherichia coli (strain K12): ppsR, Phosphoenolpyruvate synthase regulatory protein (P0A8A4; experimental; PMID:20044937)
- Acidovorax ebreus (strain TPSY) (Diaphorobacter sp. (strain TPSY)): Dtpsy_2367, Putative phosphoenolpyruvate synthase regulatory protein (B9MC99; by sequence model)
- Acidovorax sp. (strain JS42): Ajs_2880, Putative phosphoenolpyruvate synthase regulatory protein (A1W9U6; by sequence model)
- Acinetobacter baumannii (strain AB0057): AB57_2500, Putative phosphoenolpyruvate synthase regulatory protein (B7IBB3; by sequence model)
- Acinetobacter baumannii (strain AB307-0294): ABBFA_001301, Putative phosphoenolpyruvate synthase regulatory protein (B7H0K8; by sequence model)
- Acinetobacter baumannii (strain ATCC 17978 / DSM 105126 / CIP 53.77 / LMG 1025 / NCDC KC755 / 5377): A1S_2163, Putative phosphoenolpyruvate synthase regulatory protein (A3M6P6; by sequence model)
- Acinetobacter baumannii (strain AYE): ABAYE1392, Putative phosphoenolpyruvate synthase regulatory protein (B0V7F2; by sequence model)
- Acinetobacter baumannii (strain SDF): ABSDF1578, Putative phosphoenolpyruvate synthase regulatory protein (B0VM18; by sequence model)
- Acinetobacter baylyi (strain ATCC 33305 / BD413 / ADP1): ACIAD2422, Putative phosphoenolpyruvate synthase regulatory protein (Q6F9R8; by sequence model)
- Aeromonas hydrophila subsp. hydrophila (strain ATCC 7966 / DSM 30187 / BCRC 13018 / CCUG 14551 / JCM 1027 / KCTC 2358 / NCIMB 9240 / NCTC 8049): AHA_2692, Putative phosphoenolpyruvate synthase regulatory protein (A0KLP9; by sequence model)
- Aeromonas salmonicida (strain A449): ASA_2545, Putative phosphoenolpyruvate synthase regulatory protein (A4SNV2; by sequence model)
- Albidiferax ferrireducens (strain ATCC BAA-621 / DSM 15236 / T118) (Rhodoferax ferrireducens): Rfer_2190, Putative phosphoenolpyruvate synthase regulatory protein (Q21WD9; by sequence model)
- Alcanivorax borkumensis (strain ATCC 700651 / DSM 11573 / NCIMB 13689 / SK2): ABO_1428, Putative phosphoenolpyruvate synthase regulatory protein (Q0VPM2; by sequence model)
- Alkalilimnicola ehrlichii (strain ATCC BAA-1101 / DSM 17681 / MLHE-1): Mlg_1889, Putative phosphoenolpyruvate synthase regulatory protein (Q0A7F4; by sequence model)
- Alteromonas mediterranea (strain DSM 17117 / CIP 110805 / LMG 28347 / Deep ecotype): MADE_1008595, Putative phosphoenolpyruvate synthase regulatory protein (B4RRY0; by sequence model)
- Aromatoleum aromaticum (strain DSM 19018 / LMG 30748 / EbN1) (Azoarcus sp. (strain EbN1)): AZOSEA33100, Putative phosphoenolpyruvate synthase regulatory protein (Q5NZS9; by sequence model)
- Azoarcus olearius: azo2168, Putative phosphoenolpyruvate synthase regulatory protein (A1K7I0; by sequence model)
- Azotobacter vinelandii (strain DJ / ATCC BAA-1303): Avin_23260, Putative phosphoenolpyruvate synthase regulatory protein (C1DHB9; by sequence model)
- Bordetella avium (strain 197N): BAV1750, Putative phosphoenolpyruvate synthase regulatory protein (Q2L142; by sequence model)
- Bordetella bronchiseptica (strain ATCC BAA-588 / NCTC 13252 / RB50) (Alcaligenes bronchisepticus): BB2621, Putative phosphoenolpyruvate synthase regulatory protein (Q7WJ78; by sequence model)
- Bordetella parapertussis (strain 12822 / ATCC BAA-587 / NCTC 13253): BPP1543, Putative phosphoenolpyruvate synthase regulatory protein (Q7WA44; by sequence model)
- Bordetella pertussis (strain Tohama I / ATCC BAA-589 / NCTC 13251): BP1435, Putative phosphoenolpyruvate synthase regulatory protein (Q7VYB4; by sequence model)
- Burkholderia ambifaria (strain ATCC BAA-244 / DSM 16087 / CCUG 44356 / LMG 19182 / AMMD) (Burkholderia cepacia (strain AMMD)): Bamb_2036, Putative phosphoenolpyruvate synthase regulatory protein (Q0BE31; by sequence model)
- Burkholderia ambifaria (strain MC40-6): BamMC406_1905, Putative phosphoenolpyruvate synthase regulatory protein (B1YS58; by sequence model)
- Burkholderia cenocepacia (strain ATCC BAA-245 / DSM 16553 / LMG 16656 / NCTC 13227 / J2315 / CF5610) (Burkholderia cepacia (strain J2315)): BceJ2315_20370, Putative phosphoenolpyruvate synthase regulatory protein (B4EC82; by sequence model)
- Burkholderia cenocepacia (strain HI2424): Bcen2424_2003, Putative phosphoenolpyruvate synthase regulatory protein (A0K8C7; by sequence model)
- Burkholderia lata (strain ATCC 17760 / DSM 23089 / LMG 22485 / NCIMB 9086 / R18194 / 383): Bcep18194_A5313, Putative phosphoenolpyruvate synthase regulatory protein (Q39F59; by sequence model)
- Burkholderia mallei (strain ATCC 23344): BMA1539, Putative phosphoenolpyruvate synthase regulatory protein (Q62JE0; by sequence model)
- Burkholderia mallei (strain NCTC 10229): BMA10229_A3272, Putative phosphoenolpyruvate synthase regulatory protein (A2SB89; by sequence model)
- Burkholderia mallei (strain NCTC 10247): BMA10247_1311, Putative phosphoenolpyruvate synthase regulatory protein (A3MKS6; by sequence model)
- Burkholderia mallei (strain SAVP1): BMASAVP1_A2039, Putative phosphoenolpyruvate synthase regulatory protein (A1V552; by sequence model)
- Burkholderia multivorans (strain ATCC 17616 / 249): Bmul_1273, Putative phosphoenolpyruvate synthase regulatory protein (A9AIN0; by sequence model)
- Burkholderia orbicola (strain AU 1054): Bcen_6074, Putative phosphoenolpyruvate synthase regulatory protein (Q1BHG6; by sequence model)
- Burkholderia orbicola (strain MC0-3): Bcenmc03_2023, Putative phosphoenolpyruvate synthase regulatory protein (B1JUD4; by sequence model)
- Burkholderia pseudomallei (strain 1106a): BURPS1106A_2476, Putative phosphoenolpyruvate synthase regulatory protein (A3NWL4; by sequence model)
- Burkholderia pseudomallei (strain 1710b): BURPS1710b_2566, Putative phosphoenolpyruvate synthase regulatory protein (Q3JR45; by sequence model)
- Burkholderia pseudomallei (strain 668): BURPS668_2420, Putative phosphoenolpyruvate synthase regulatory protein (A3NAT0; by sequence model)
- Burkholderia pseudomallei (strain K96243): BPSL2143, Putative phosphoenolpyruvate synthase regulatory protein (Q63T28; by sequence model)
- Burkholderia thailandensis (strain ATCC 700388 / DSM 13276 / CCUG 48851 / CIP 106301 / E264): BTH_I2043, Putative phosphoenolpyruvate synthase regulatory protein (Q2SWY2; by sequence model)
- Burkholderia vietnamiensis (strain G4 / LMG 22486) (Burkholderia cepacia (strain R1808)): Bcep1808_1909, Putative phosphoenolpyruvate synthase regulatory protein (A4JF59; by sequence model)
- Chromobacterium violaceum (strain ATCC 12472 / DSM 30191 / JCM 1249 / CCUG 213 / NBRC 12614 / NCIMB 9131 / NCTC 9757 / MK): CV_3710, Putative phosphoenolpyruvate synthase regulatory protein (Q7NRS0; by sequence model)
- Chromohalobacter israelensis (strain ATCC BAA-138 / DSM 3043 / CIP 106854 / NCIMB 13768 / 1H11) (Chromohalobacter salexigens): Csal_2063, Putative phosphoenolpyruvate synthase regulatory protein (Q1QVU4; by sequence model)
- Citrobacter koseri (strain ATCC BAA-895 / CDC 4225-83 / SGSC4696): CKO_01727, Putative phosphoenolpyruvate synthase regulatory protein (A8AH93; by sequence model)
- Colwellia psychrerythraea (strain 34H / ATCC BAA-681) (Vibrio psychroerythus): CPS_3013, Putative phosphoenolpyruvate synthase regulatory protein (Q47ZQ7; by sequence model)
- Cronobacter sakazakii (strain ATCC BAA-894) (Enterobacter sakazakii): ESA_02103, Putative phosphoenolpyruvate synthase regulatory protein (A7MP11; by sequence model)
- Cupriavidus metallidurans (strain ATCC 43123 / DSM 2839 / NBRC 102507 / CH34) (Ralstonia metallidurans): Rmet_1452, Putative phosphoenolpyruvate synthase regulatory protein (Q1LNE1; by sequence model)
- Cupriavidus necator (strain ATCC 17699 / DSM 428 / KCTC 22496 / NCIMB 10442 / H16 / Stanier 337) (Ralstonia eutropha): H16_A2039, Putative phosphoenolpyruvate synthase regulatory protein (Q0KA32; by sequence model)
- Cupriavidus pinatubonensis (strain JMP 134 / LMG 1197) (Cupriavidus necator (strain JMP 134)): Reut_A1865, Putative phosphoenolpyruvate synthase regulatory protein (Q470F3; by sequence model)
- Dechloromonas aromatica (strain RCB): Daro_1758, Putative phosphoenolpyruvate synthase regulatory protein (Q47F76; by sequence model)
- Deinococcus geothermalis (strain DSM 11300 / CIP 105573 / AG-3a): Dgeo_0622, Putative phosphoenolpyruvate synthase regulatory protein (Q1J0R0; by sequence model)
- Deinococcus radiodurans (strain ATCC 13939 / DSM 20539 / JCM 16871 / CCUG 27074 / LMG 4051 / NBRC 15346 / NCIMB 9279 / VKM B-1422 / R1): DR_1728, Putative phosphoenolpyruvate synthase regulatory protein (Q9RTN2; by sequence model)
- Delftia acidovorans (strain DSM 14801 / SPH-1): Daci_5065, Putative phosphoenolpyruvate synthase regulatory protein (A9BMZ9; by sequence model)
- Desulfotalea psychrophila (strain LSv54 / DSM 12343): DP2529, Putative phosphoenolpyruvate synthase regulatory protein (Q6AK68; by sequence model)
- Dichelobacter nodosus (strain VCS1703A): DNO_0628, Putative phosphoenolpyruvate synthase regulatory protein (A5EVB6; by sequence model)
- Ectopseudomonas mendocina (strain ymp) (Pseudomonas mendocina): Pmen_2084, Putative phosphoenolpyruvate synthase regulatory protein (A4XU29; by sequence model)
- Enterobacter agglomerans (Erwinia herbicola) (Pantoea agglomerans): ydiA, Putative phosphoenolpyruvate synthase regulatory protein (O54458; by sequence model)
- Enterobacter sp. (strain 638): Ent638_1744, Putative phosphoenolpyruvate synthase regulatory protein (A4W9P3; by sequence model)
- Erwinia tasmaniensis (strain DSM 17950 / CFBP 7177 / CIP 109463 / NCPPB 4357 / Et1/99): ETA_18250, Putative phosphoenolpyruvate synthase regulatory protein (B2VK01; by sequence model)
- Escherichia coli (strain 55989 / EAEC): ppsR, Phosphoenolpyruvate synthase regulatory protein (B7L6H6; by sequence model)
- Escherichia coli (strain ATCC 8739 / DSM 1576 / NBRC 3972 / NCIMB 8545 / WDCM 00012 / Crooks): ppsR, Phosphoenolpyruvate synthase regulatory protein (B1IQ53; by sequence model)
- Escherichia coli (strain K12 / DH10B): ppsR, Phosphoenolpyruvate synthase regulatory protein (B1XG10; by sequence model)
- Escherichia coli (strain K12 / MC4100 / BW2952): ppsR, Phosphoenolpyruvate synthase regulatory protein (C4ZYG5; by sequence model)
- Escherichia coli (strain SE11): ppsR, Phosphoenolpyruvate synthase regulatory protein (B6I8Q8; by sequence model)
- Escherichia coli (strain SMS-3-5 / SECEC): ppsR, Phosphoenolpyruvate synthase regulatory protein (B1LE27; by sequence model)
- Escherichia coli (strain UTI89 / UPEC): ppsR, Phosphoenolpyruvate synthase regulatory protein (Q1RB92; by sequence model)
- Escherichia coli O127:H6 (strain E2348/69 / EPEC): ppsR, Phosphoenolpyruvate synthase regulatory protein (B7US42; by sequence model)
- Escherichia coli O139:H28 (strain E24377A / ETEC): ppsR, Phosphoenolpyruvate synthase regulatory protein (A7ZMH0; by sequence model)
- Escherichia coli O157:H7: ppsR, Phosphoenolpyruvate synthase regulatory protein (P0A8A6; by sequence model)
- Escherichia coli O157:H7 (strain EC4115 / EHEC): ppsR, Phosphoenolpyruvate synthase regulatory protein (B5YPZ1; by sequence model)
- Escherichia coli O17:K52:H18 (strain UMN026 / ExPEC): ppsR, Phosphoenolpyruvate synthase regulatory protein (B7N541; by sequence model)
- Escherichia coli O1:K1 / APEC: ppsR, Phosphoenolpyruvate synthase regulatory protein (A1ABP0; by sequence model)
- Escherichia coli O45:K1 (strain S88 / ExPEC): ppsR, Phosphoenolpyruvate synthase regulatory protein (B7MAR4; by sequence model)
- Escherichia coli O6:H1 (strain CFT073 / ATCC 700928 / UPEC): ppsR, Phosphoenolpyruvate synthase regulatory protein (P0A8A5; by sequence model)
- Escherichia coli O6:K15:H31 (strain 536 / UPEC): ppsR, Phosphoenolpyruvate synthase regulatory protein (Q0THC5; by sequence model)
- Escherichia coli O7:K1 (strain IAI39 / ExPEC): ppsR, Phosphoenolpyruvate synthase regulatory protein (B7NTS8; by sequence model)
- Escherichia coli O8 (strain IAI1): ppsR, Phosphoenolpyruvate synthase regulatory protein (B7M1B1; by sequence model)
- Escherichia coli O81 (strain ED1a): ppsR, Phosphoenolpyruvate synthase regulatory protein (B7MVI2; by sequence model)
- Escherichia coli O9:H4 (strain HS): ppsR, Phosphoenolpyruvate synthase regulatory protein (A8A0P5; by sequence model)
- Escherichia fergusonii (strain ATCC 35469 / DSM 13698 / CCUG 18766 / IAM 14443 / JCM 21226 / LMG 7866 / NBRC 102419 / NCTC 12128 / CDC 0568-73): ppsR, Phosphoenolpyruvate synthase regulatory protein (B7LQ85; by sequence model)
- Hahella chejuensis (strain KCTC 2396): HCH_02122, Putative phosphoenolpyruvate synthase regulatory protein (Q2SK73; by sequence model)
- Halorhodospira halophila (strain DSM 244 / SL1) (Ectothiorhodospira halophila (strain DSM 244 / SL1)): Hhal_0219, Putative phosphoenolpyruvate synthase regulatory protein (A1WTK1; by sequence model)
- Herminiimonas arsenicoxydans: HEAR1351, Putative phosphoenolpyruvate synthase regulatory protein (A4G4T7; by sequence model)
- Idiomarina loihiensis (strain ATCC BAA-735 / DSM 15497 / L2-TR): IL1317, Putative phosphoenolpyruvate synthase regulatory protein (Q5QZ06; by sequence model)
- Janthinobacterium sp. (strain Marseille) (Minibacterium massiliensis): mma_2042, Putative phosphoenolpyruvate synthase regulatory protein (A6SZN5; by sequence model)
- Klebsiella pneumoniae subsp. pneumoniae (strain ATCC 700721 / MGH 78578): KPN78578_21280, Putative phosphoenolpyruvate synthase regulatory protein (A6TAG8; by sequence model)
- Klebsiella variicola (strain 342) (Klebsiella pneumoniae): KPK_2157, Putative phosphoenolpyruvate synthase regulatory protein (B5XQE5; by sequence model)
- Laribacter hongkongensis (strain HLHK9): LHK_02669, Putative phosphoenolpyruvate synthase regulatory protein (C1DCN2; by sequence model)
- Legionella pneumophila (strain Corby): LPC_0949, Putative phosphoenolpyruvate synthase regulatory protein (A5IC23; by sequence model)
- Legionella pneumophila (strain Lens): lpl1498, Putative phosphoenolpyruvate synthase regulatory protein (Q5WWF5; by sequence model)
- Legionella pneumophila (strain Paris): lpp1485, Putative phosphoenolpyruvate synthase regulatory protein (Q5X535; by sequence model)
- Legionella pneumophila subsp. pneumophila (strain Philadelphia 1 / ATCC 33152 / DSM 7513): lpg1528, Putative phosphoenolpyruvate synthase regulatory protein (Q5ZVB2; by sequence model)
- Leptothrix cholodnii (strain ATCC 51168 / LMG 8142 / SP-6) (Leptothrix discophora (strain SP-6)): Lcho_2834, Putative phosphoenolpyruvate synthase regulatory protein (B1XXH9; by sequence model)
- Marinobacter nauticus (strain ATCC 700491 / DSM 11845 / VT8) (Marinobacter aquaeolei): Maqu_1884, Putative phosphoenolpyruvate synthase regulatory protein (A1U1U7; by sequence model)
- Methylibium petroleiphilum (strain ATCC BAA-1232 / LMG 22953 / PM1): Mpe_A1520, Putative phosphoenolpyruvate synthase regulatory protein (A2SFZ3; by sequence model)
- Methylobacillus flagellatus (strain ATCC 51484 / DSM 6875 / VKM B-1610 / KT): Mfla_2204, Putative phosphoenolpyruvate synthase regulatory protein (Q1GZ66; by sequence model)
- Neisseria gonorrhoeae (strain ATCC 700825 / FA 1090): NGO_0202, Putative phosphoenolpyruvate synthase regulatory protein (Q5FA32; by sequence model)
- Neisseria gonorrhoeae (strain NCCP11945): NGK_0333, Putative phosphoenolpyruvate synthase regulatory protein (B4RJM3; by sequence model)
- Neisseria meningitidis serogroup A / serotype 4A (strain DSM 15465 / Z2491): NMA0827, Putative phosphoenolpyruvate synthase regulatory protein (Q9JVI4; by sequence model)
- Neisseria meningitidis serogroup B (strain ATCC BAA-335 / MC58): NMB0619, Putative phosphoenolpyruvate synthase regulatory protein (Q9K0I1; by sequence model)
- Neisseria meningitidis serogroup C (strain 053442): NMCC_0567, Putative phosphoenolpyruvate synthase regulatory protein (A9M2P6; by sequence model)
- Neisseria meningitidis serogroup C / serotype 2a (strain ATCC 700532 / DSM 15464 / FAM18): NMC0562, Putative phosphoenolpyruvate synthase regulatory protein (A1KSM7; by sequence model)
- Nitrosomonas europaea (strain ATCC 19718 / CIP 103999 / KCTC 2705 / NBRC 14298): NE2358, Putative phosphoenolpyruvate synthase regulatory protein (Q81ZK5; by sequence model)
- Nitrosomonas eutropha (strain DSM 101675 / C91 / Nm57): Neut_0869, Putative phosphoenolpyruvate synthase regulatory protein (Q0AHQ0; by sequence model)
- Nitrosospira multiformis (strain ATCC 25196 / NCIMB 11849 / C 71): Nmul_A0997, Putative phosphoenolpyruvate synthase regulatory protein (Q2YAC1; by sequence model)
- Paraburkholderia phytofirmans (strain DSM 17436 / LMG 22146 / PsJN) (Burkholderia phytofirmans): Bphyt_2439, Putative phosphoenolpyruvate synthase regulatory protein (B2T5H8; by sequence model)
- Paraburkholderia xenovorans (strain LB400): Bxeno_A2719, Putative phosphoenolpyruvate synthase regulatory protein (Q13XD2; by sequence model)
- Paracidovorax citrulli (strain AAC00-1) (Acidovorax citrulli): Aave_1381, Putative phosphoenolpyruvate synthase regulatory protein (A1TLY4; by sequence model)
- Pectobacterium atrosepticum (strain SCRI 1043 / ATCC BAA-672) (Erwinia carotovora subsp. atroseptica): ECA1852, Putative phosphoenolpyruvate synthase regulatory protein (Q6D636; by sequence model)
- Photobacterium profundum (strain SS9): PBPRA1750, Putative phosphoenolpyruvate synthase regulatory protein (Q6LRB9; by sequence model)
- Photorhabdus laumondii subsp. laumondii (strain DSM 15139 / CIP 105565 / TT01) (Photorhabdus luminescens subsp. laumondii): plu2629, Putative phosphoenolpyruvate synthase regulatory protein (Q7N3T4; by sequence model)
- Polaromonas naphthalenivorans (strain CJ2): Pnap_2400, Putative phosphoenolpyruvate synthase regulatory protein (A1VPX9; by sequence model)
- Polaromonas sp. (strain JS666 / ATCC BAA-500): Bpro_3043, Putative phosphoenolpyruvate synthase regulatory protein (Q128T5; by sequence model)
- Pseudoalteromonas atlantica (strain T6c / ATCC BAA-1087): Patl_1743, Putative phosphoenolpyruvate synthase regulatory protein (Q15V24; by sequence model)
- Pseudoalteromonas translucida (strain TAC 125): PSHAb0558, Putative phosphoenolpyruvate synthase regulatory protein (Q3ICL0; by sequence model)
- Pseudomonas aeruginosa (strain ATCC 15692 / DSM 22644 / CIP 104116 / JCM 14847 / LMG 12228 / 1C / PRS 101 / PAO1): PA1769, Putative phosphoenolpyruvate synthase regulatory protein (Q9I2X0; by sequence model)
- Pseudomonas aeruginosa (strain LESB58): PLES_35601, Putative phosphoenolpyruvate synthase regulatory protein (B7VBB0; by sequence model)
- Pseudomonas aeruginosa (strain UCBPP-PA14): PA14_41680, Putative phosphoenolpyruvate synthase regulatory protein (Q02KR0; by sequence model)
- Pseudomonas entomophila (strain DSM 28517 / CCUG 61470 / CECT 7985 / L48): PSEEN1741, Putative phosphoenolpyruvate synthase regulatory protein (Q1ICM7; by sequence model)
- Pseudomonas fluorescens (strain ATCC BAA-477 / NRRL B-23932 / Pf-5): PFL_1868, Putative phosphoenolpyruvate synthase regulatory protein (Q4KFJ6; by sequence model)
- Pseudomonas fluorescens (strain Pf0-1): Pfl01_1769, Putative phosphoenolpyruvate synthase regulatory protein (Q3KFE4; by sequence model)
- Pseudomonas fluorescens (strain SBW25): PFLU_4621, Putative phosphoenolpyruvate synthase regulatory protein (C3K116; by sequence model)
- Pseudomonas putida (strain ATCC 47054 / DSM 6125 / CFBP 8728 / NCIMB 11950 / KT2440): PP_2081, Putative phosphoenolpyruvate synthase regulatory protein (Q88L54; by sequence model)
- Pseudomonas putida (strain ATCC 700007 / DSM 6899 / JCM 31910 / BCRC 17059 / LMG 24140 / F1): Pput_3659, Putative phosphoenolpyruvate synthase regulatory protein (A5W6M3; by sequence model)
- Pseudomonas putida (strain GB-1): PputGB1_1592, Putative phosphoenolpyruvate synthase regulatory protein (B0KG76; by sequence model)
- Pseudomonas putida (strain W619): PputW619_1599, Putative phosphoenolpyruvate synthase regulatory protein (B1J593; by sequence model)
- Pseudomonas savastanoi pv. phaseolicola (strain 1448A / Race 6) (Pseudomonas syringae pv. phaseolicola (strain 1448A / Race 6)): PSPPH_2060, Putative phosphoenolpyruvate synthase regulatory protein (Q48JZ6; by sequence model)
- Pseudomonas syringae pv. syringae (strain B728a): Psyr_2089, Putative phosphoenolpyruvate synthase regulatory protein (Q4ZUP0; by sequence model)
- Pseudomonas syringae pv. tomato (strain ATCC BAA-871 / DC3000): PSPTO_2291, Putative phosphoenolpyruvate synthase regulatory protein (Q883Q9; by sequence model)
- Psychrobacter arcticus (strain DSM 17307 / VKM B-2377 / 273-4): Psyc_1334, Putative phosphoenolpyruvate synthase regulatory protein (Q4FS24; by sequence model)
- Psychrobacter cryohalolentis (strain ATCC BAA-1226 / DSM 17306 / VKM B-2378 / K5): Pcryo_1035, Putative phosphoenolpyruvate synthase regulatory protein (Q1QBY7; by sequence model)
- Ralstonia nicotianae (strain ATCC BAA-1114 / GMI1000) (Ralstonia solanacearum): RSc1420, Putative phosphoenolpyruvate synthase regulatory protein (Q8XZH5; by sequence model)
- Salmonella agona (strain SL483): ppsR, Phosphoenolpyruvate synthase regulatory protein (B5F7E7; by sequence model)
- Salmonella choleraesuis (strain SC-B67): ppsR, Phosphoenolpyruvate synthase regulatory protein (Q57PT8; by sequence model)
- Salmonella dublin (strain CT_02021853): ppsR, Phosphoenolpyruvate synthase regulatory protein (B5FJ93; by sequence model)
- Salmonella enteritidis PT4 (strain P125109): ppsR, Phosphoenolpyruvate synthase regulatory protein (B5QVV3; by sequence model)
- Salmonella gallinarum (strain 287/91 / NCTC 13346): ppsR, Phosphoenolpyruvate synthase regulatory protein (B5RAV8; by sequence model)
- Salmonella heidelberg (strain SL476): ppsR, Phosphoenolpyruvate synthase regulatory protein (B4TGI5; by sequence model)
- Salmonella newport (strain SL254): ppsR, Phosphoenolpyruvate synthase regulatory protein (B4T4P3; by sequence model)
- Salmonella paratyphi A (strain AKU_12601): ppsR, Phosphoenolpyruvate synthase regulatory protein (B5BA27; by sequence model)
- Salmonella paratyphi A (strain ATCC 9150 / SARB42): ppsR, Phosphoenolpyruvate synthase regulatory protein (Q5PH77; by sequence model)
- Salmonella paratyphi B (strain ATCC BAA-1250 / SPB7): ppsR, Phosphoenolpyruvate synthase regulatory protein (A9N171; by sequence model)
- Salmonella paratyphi C (strain RKS4594): ppsR, Phosphoenolpyruvate synthase regulatory protein (C0Q632; by sequence model)
- Salmonella schwarzengrund (strain CVM19633): ppsR, Phosphoenolpyruvate synthase regulatory protein (B4TUG5; by sequence model)
- Salmonella typhi: ppsR, Phosphoenolpyruvate synthase regulatory protein (P67198; by sequence model)
- Salmonella typhimurium (strain LT2 / SGSC1412 / ATCC 700720): ppsR, Phosphoenolpyruvate synthase regulatory protein (P67197; by sequence model)
- Shewanella amazonensis (strain ATCC BAA-1098 / SB2B): Sama_2073, Putative phosphoenolpyruvate synthase regulatory protein (A1S7C2; by sequence model)
- Shewanella baltica (strain OS155 / ATCC BAA-1091): Sbal_2489, Putative phosphoenolpyruvate synthase regulatory protein (A3D5G9; by sequence model)
- Shewanella baltica (strain OS185): Shew185_2482, Putative phosphoenolpyruvate synthase regulatory protein (A6WP80; by sequence model)
- Shewanella baltica (strain OS195): Sbal195_2602, Putative phosphoenolpyruvate synthase regulatory protein (A9L4I0; by sequence model)
- Shewanella baltica (strain OS223): Sbal223_1862, Putative phosphoenolpyruvate synthase regulatory protein (B8E794; by sequence model)
- Shewanella denitrificans (strain OS217 / ATCC BAA-1090 / DSM 15013): Sden_2010, Putative phosphoenolpyruvate synthase regulatory protein (Q12MN3; by sequence model)
- Shewanella frigidimarina (strain NCIMB 400): Sfri_2298, Putative phosphoenolpyruvate synthase regulatory protein (Q081C1; by sequence model)
- Shewanella halifaxensis (strain HAW-EB4): Shal_1704, Putative phosphoenolpyruvate synthase regulatory protein (B0TPZ1; by sequence model)
- Shewanella loihica (strain ATCC BAA-1088 / PV-4): Shew_1548, Putative phosphoenolpyruvate synthase regulatory protein (A3QD67; by sequence model)
- Shewanella oneidensis (strain ATCC 700550 / JCM 31522 / CIP 106686 / LMG 19005 / NCIMB 14063 / MR-1): SO_2645, Putative phosphoenolpyruvate synthase regulatory protein (Q8EDU8; by sequence model)
- Shewanella pealeana (strain ATCC 700345 / ANG-SQ1): Spea_2550, Putative phosphoenolpyruvate synthase regulatory protein (A8H5N3; by sequence model)
- Shewanella piezotolerans (strain WP3 / JCM 13877): swp_1850, Putative phosphoenolpyruvate synthase regulatory protein (B8CLG1; by sequence model)
- Shewanella putrefaciens (strain CN-32 / ATCC BAA-453): Sputcn32_2244, Putative phosphoenolpyruvate synthase regulatory protein (A4Y7N2; by sequence model)
- Shewanella sediminis (strain HAW-EB3): Ssed_1870, Putative phosphoenolpyruvate synthase regulatory protein (A8FUF8; by sequence model)
- Shewanella sp. (strain ANA-3): Shewana3_1735, Putative phosphoenolpyruvate synthase regulatory protein (A0KVZ9; by sequence model)
- Shewanella sp. (strain MR-4): Shewmr4_1591, Putative phosphoenolpyruvate synthase regulatory protein (Q0HJU9; by sequence model)
- Shewanella sp. (strain MR-7): Shewmr7_1666, Putative phosphoenolpyruvate synthase regulatory protein (Q0HW44; by sequence model)
- Shewanella sp. (strain W3-18-1): Sputw3181_1764, Putative phosphoenolpyruvate synthase regulatory protein (A1RIV6; by sequence model)
- Shewanella woodyi (strain ATCC 51908 / MS32): Swoo_2716, Putative phosphoenolpyruvate synthase regulatory protein (B1KIE1; by sequence model)
- Shigella boydii serotype 18 (strain CDC 3083-94 / BS512): ppsR, Phosphoenolpyruvate synthase regulatory protein (B2U2K8; by sequence model)
- Shigella boydii serotype 4 (strain Sb227): ppsR, Phosphoenolpyruvate synthase regulatory protein (Q321G0; by sequence model)
- Shigella dysenteriae serotype 1 (strain Sd197): ppsR, Phosphoenolpyruvate synthase regulatory protein (Q32FJ7; by sequence model)
- Shigella flexneri: ppsR, Phosphoenolpyruvate synthase regulatory protein (P0A8A7; by sequence model)
- Shigella flexneri serotype 5b (strain 8401): ppsR, Phosphoenolpyruvate synthase regulatory protein (Q0T4R2; by sequence model)
- Shigella sonnei (strain Ss046): ppsR, Phosphoenolpyruvate synthase regulatory protein (Q3Z250; by sequence model)
- Sodalis glossinidius (strain morsitans): SG1428, Putative phosphoenolpyruvate synthase regulatory protein (Q2NT22; by sequence model)
- Stenotrophomonas maltophilia (strain K279a): Smlt2974, Putative phosphoenolpyruvate synthase regulatory protein (B2FJE7; by sequence model)
- Stenotrophomonas maltophilia (strain R551-3): Smal_2421, Putative phosphoenolpyruvate synthase regulatory protein (B4SMR2; by sequence model)
- Stutzerimonas stutzeri (strain A1501) (Pseudomonas stutzeri): PST_2038, Putative phosphoenolpyruvate synthase regulatory protein (A4VL58; by sequence model)
- Thiobacillus denitrificans (strain ATCC 25259 / T1): Tbd_0617, Putative phosphoenolpyruvate synthase regulatory protein (Q3SL47; by sequence model)
- Thiocapsa roseopersicina: Putative phosphoenolpyruvate synthase regulatory protein (Q83WU4; by sequence model)
- Variovorax paradoxus (strain S110): Vapar_1815, Putative phosphoenolpyruvate synthase regulatory protein (C5CUN7; by sequence model)
- Verminephrobacter eiseniae (strain EF01-2): Veis_2049, Putative phosphoenolpyruvate synthase regulatory protein (A1WJJ2; by sequence model)
- Vibrio atlanticus (strain LGP32) (Vibrio splendidus (strain Mel32)): VS_II1224, Putative phosphoenolpyruvate synthase regulatory protein (B7VSY8; by sequence model)
- Vibrio campbellii (strain ATCC BAA-1116): VIBHAR_06516, Putative phosphoenolpyruvate synthase regulatory protein (A7N4V5; by sequence model)
- Vibrio cholerae serotype O1 (strain ATCC 39315 / El Tor Inaba N16961): VC_A0986, Putative phosphoenolpyruvate synthase regulatory protein (Q9KKW4; by sequence model)
- Vibrio cholerae serotype O1 (strain ATCC 39541 / Classical Ogawa 395 / O395): VC0395_0252, Putative phosphoenolpyruvate synthase regulatory protein (A5F0Z4; by sequence model)
- Vibrio cholerae serotype O1 (strain M66-2): VCM66_A0945, Putative phosphoenolpyruvate synthase regulatory protein (C3LWP9; by sequence model)
- Vibrio parahaemolyticus serotype O3:K6 (strain RIMD 2210633): VPA0373, Putative phosphoenolpyruvate synthase regulatory protein (Q87J80; by sequence model)
- Vibrio vulnificus (strain CMCP6): VV2_0006, Putative phosphoenolpyruvate synthase regulatory protein (Q8D7Y9; by sequence model)
- Vibrio vulnificus (strain YJ016): VVA0515, Putative phosphoenolpyruvate synthase regulatory protein (Q7MF05; by sequence model)
- Xanthomonas campestris pv. campestris (strain 8004): XC_1953, Putative phosphoenolpyruvate synthase regulatory protein (Q4UVA7; by sequence model)
- Xanthomonas campestris pv. campestris (strain ATCC 33913 / DSM 3586 / NCPPB 528 / LMG 568 / P 25): XCC2165, Putative phosphoenolpyruvate synthase regulatory protein (Q8P8S4; by sequence model)
- Xanthomonas campestris pv. campestris (strain B100): xcc-b100_2016, Putative phosphoenolpyruvate synthase regulatory protein (B0RSD4; by sequence model)
- Xanthomonas citri pv. citri (strain 306): XAC2042, Putative phosphoenolpyruvate synthase regulatory protein (Q8PKW5; by sequence model)
- Xanthomonas euvesicatoria pv. vesicatoria (strain 85-10) (Xanthomonas campestris pv. vesicatoria): XCV2203, Putative phosphoenolpyruvate synthase regulatory protein (Q3BTH9; by sequence model)
- Xanthomonas oryzae pv. oryzae (strain KACC10331 / KXO85): XOO2212, Putative phosphoenolpyruvate synthase regulatory protein (Q5H0Q5; by sequence model)
- Xanthomonas oryzae pv. oryzae (strain MAFF 311018): XOO2080, Putative phosphoenolpyruvate synthase regulatory protein (Q2P3P2; by sequence model)
- Xylella fastidiosa (strain 9a5c): XF_1260, Putative phosphoenolpyruvate synthase regulatory protein (Q9PDW9; by sequence model)
- Xylella fastidiosa (strain M12): Xfasm12_0594, Putative phosphoenolpyruvate synthase regulatory protein (B0U5U4; by sequence model)
- Xylella fastidiosa (strain M23): XfasM23_0549, Putative phosphoenolpyruvate synthase regulatory protein (B2I916; by sequence model)
- Xylella fastidiosa (strain Temecula1 / ATCC 700964): PD_0525, Putative phosphoenolpyruvate synthase regulatory protein (Q87E04; by sequence model)
- Yersinia enterocolitica serotype O:8 / biotype 1B (strain NCTC 13174 / 8081): YE2177, Putative phosphoenolpyruvate synthase regulatory protein (A1JPI0; by sequence model)
- Yersinia pestis: YPO2410, Putative phosphoenolpyruvate synthase regulatory protein (Q8ZDY4; by sequence model)
- Yersinia pestis (strain Pestoides F): YPDSF_0739, Putative phosphoenolpyruvate synthase regulatory protein (A4TIN3; by sequence model)
- Yersinia pestis bv. Antiqua (strain Antiqua): YPA_1754, Putative phosphoenolpyruvate synthase regulatory protein (Q1C752; by sequence model)
- Yersinia pestis bv. Antiqua (strain Nepal516): YPN_1864, Putative phosphoenolpyruvate synthase regulatory protein (Q1CII7; by sequence model)
- Yersinia pseudotuberculosis serotype I (strain IP32953): YPTB2319, Putative phosphoenolpyruvate synthase regulatory protein (Q66A13; by sequence model)
- Yersinia pseudotuberculosis serotype IB (strain PB1/+): YPTS_2394, Putative phosphoenolpyruvate synthase regulatory protein (B2K5K4; by sequence model)
- Yersinia pseudotuberculosis serotype O:1b (strain IP 31758): YpsIP31758_1736, Putative phosphoenolpyruvate synthase regulatory protein (A7FHI3; by sequence model)
- Yersinia pseudotuberculosis serotype O:3 (strain YPIII): YPK_1842, Putative phosphoenolpyruvate synthase regulatory protein (B1JJ39; by sequence model)

Literature: PMID:20044937
